Ubiquinone biosynthesis in Francisella tularensis subsp. mediasiatica (strain FSC147)

Class: Cofactor biosynthesis

Member: 3-demethoxyubiquinol 3-hydroxylase, gene coq7 (FTM_1147), UniProt B2SH27, EC 1.14.99.60
  a 5-methoxy-2-methyl-3-(all-trans-polyprenyl)benzene-1,4-diol + AH2 + O2 = a 3-demethylubiquinol + A + H2O [RHEA:50908]
  Cofactors: Fe cation
  Location: Cell membrane; Peripheral membrane protein
  Function: Catalyzes the hydroxylation of 2-nonaprenyl-3-methyl-6-methoxy-1,4-benzoquinol during ubiquinone biosynthesis.
  Evidence for the pathway: by sequence model
Member: 4-hydroxybenzoate octaprenyltransferase, gene ubiA (FTM_0448), UniProt B2SF41, EC 2.5.1.39
  all-trans-octaprenyl diphosphate + 4-hydroxybenzoate = 4-hydroxy-3-(all-trans-octaprenyl)benzoate + diphosphate [RHEA:27782]
  Cofactors: Mg(2+)
  Location: Cell inner membrane; Multi-pass membrane protein
  Function: Catalyzes the prenylation of para-hydroxybenzoate (PHB) with an all-trans polyprenyl group. Mediates the second step in the final reaction sequence of ubiquinone-8 (UQ-8) biosynthesis, which is the condensation of the polyisoprenoid side chain with PHB, generating the first membrane-bound Q intermediate 3-octaprenyl-4-hydroxybenzoate.
  Evidence for the pathway: by sequence model
Member: Ubiquinone/menaquinone biosynthesis C-methyltransferase UbiE, gene ubiE (FTM_0519), UniProt B2SFA2, EC 2.1.1.163, 2.1.1.201
  a 2-demethylmenaquinol + S-adenosyl-L-methionine = a menaquinol + S-adenosyl-L-homocysteine + H(+) [RHEA:42640]
  a 2-methoxy-6-(all-trans-polyprenyl)benzene-1,4-diol + S-adenosyl-L-methionine = a 5-methoxy-2-methyl-3-(all-trans-polyprenyl)benzene-1,4-diol + S-adenosyl-L-homocysteine + H(+) [RHEA:28286]
  Evidence for the pathway: by sequence model
